Relations between molecules in a Homo sapiens pathway from PathBank.
These relations were computed from reaction records, so a cited paper may support only one of the underlying steps.

ALOX15 catalyses a step that precedes the step catalysed by GPX1 [PMID 1662607, 2217179, 2318885, 2377602, 2501828, 6816802 and 6 more].
ALOX5 catalyses a step that precedes the step catalysed by GPX1 [PMID 3006030, 3118366, 3164719, 6816802, 8428933, 10549853 and 3 more]; LTA4H [PMID 1897988, 2995393, 3006030, 3118366, 3164719, 6322165 and 13 more].
PLA2G4B catalyses a step that precedes the step catalysed by ALOX12, ALOX15, ALOX15B, ALOX5.
PTGDS catalyses a step that precedes the step catalysed by AKR1C3 [PMID 8093029].
PTGS1 catalyses a step that precedes the step catalysed by PTGES [PMID 1907252, 10922363, 11847219, 14511332]; PTGIS [PMID 1380156, 1907252, 2120373, 2491846, 4514999, 7947975 and 4 more]; PTGS2 [PMID 1380156, 4514999, 4521806, 4776443, 7947975, 9139685 and 9 more]; TBXAS1 [PMID 945611, 1380156, 1907252, 4514999, 7925341, 7947975 and 4 more].
PTGS2 catalyses a step that precedes the step catalysed by PTGES [PMID 1907252, 10922363, 11847219, 14511332, 16373578]; PTGIS [PMID 1380156, 1907252, 2120373, 2491846, 4514999, 7947975 and 5 more]; PTGS1 [PMID 1380156, 4514999, 4521806, 4776443, 7947975, 9139685]; TBXAS1 [PMID 945611, 1380156, 4514999, 7925341, 7947975, 9139685 and 4 more].
5-HPETE is consumed under control of ALOX5, GPX1.
Each of Lecithin, PC(14:0/20:4(5Z,8Z,11Z,14Z)), 1-myristoyl-sn-glycero-3-phosphocholine is consumed under control of PLA2G4B.
11,12-EET is consumed under control of EPHX2.
dioxygen is consumed under control of CYP2U1, CYP4A11, CYP4F8.
prostaglandin E2 is consumed under control of CBR1 [PMID 7005231, 18493841].
prostaglandin H2 is consumed under control of PRXL2B [PMID 18006499, 20950588]; PTGDS [PMID 20667974]; PTGES [PMID 10922363, 12835322, 18682561]; PTGIS [PMID 15115769, 17641676]; TBXAS1 [PMID 7925341, 11297515, 11465543, 18264100].
prostaglandin D2 is consumed under control of AKR1C3 [PMID 3862115, 15047184, 19010312, 19997560, 20036328].
15(S)-HPETE is consumed under control of CYP2C8; GPX1 [PMID 2501828].
leukotriene B4 is consumed under control of CYP4F2 [PMID 9539102, 9799565].
leukotriene A4 is consumed under control of LTA4H [PMID 2995393, 6490615]; LTC4S [PMID 7937884, 8052639].
arachidonic acid is consumed under control of ALOX12B [PMID 30258081]; ALOX12 [PMID 17027136]; ALOX15B, CYP2E1, CYP2J2, CYP2U1, CYP4F8, PLA2G4B; ALOX15 [PMID 8305483, 23872364]; ALOX5 [PMID 18295198, 18951527, 30258081]; CYP2B6, CYP2C8 [PMID 12675279]; CYP4A11, CYP4F3 [PMID 30259074]; PTGS1 [PMID 9266823, 10718109, 12538810, 12545150, 16141368, 20933508]; PTGS2 [PMID 8621535, 9266823, 10718109, 12538810, 18297109, 21857970 and 1 more].
glutathione is consumed under control of GPX1 [PMID 10833429, 10919671, 12398934, 12829378, 23152058, 25047527]; LTC4S.
leukotriene C4 is consumed under control of GGT1 [PMID 6122208, 21447318].
prostaglandin G2 is consumed under control of PTGS1, PTGS2 [PMID 1380156, 4514999, 7947975, 9139685].
Each of 11H-14,15-EETA, 15H-11,12-EETA is consumed under control of CYP2C8.
Each of 14,15-EET, 5,6-EET, 8,9-EET is consumed under control of EPHX2 [PMID 12468260, 15096040].
5-HPETE is used to produce 5(S)-HETE, glutathione disulfide, leukotriene A4.
Each of Lecithin, PC(14:0/20:4(5Z,8Z,11Z,14Z)) is used to produce 1-myristoyl-sn-glycero-3-phosphocholine, arachidonic acid.
11,12-EET is used to produce (5Z,8Z,14Z)-11,12-dihydroxyicosatrienoic acid.
dioxygen is used to produce 20-HETE, water.
prostaglandin E2 is used to produce prostaglandin F2alpha [PMID 7005231, 18493841]; prostaglandin A2 [PMID 2717650, 5903721].
prostaglandin I2 is used to produce 6-oxoprostaglandin F1alpha [PMID 15115769].
prostaglandin H2 is used to produce prostaglandin E2 [PMID 10922363, 12835322, 18682561]; prostaglandin I2 [PMID 15115769, 17641676]; prostaglandin F2alpha [PMID 10622721, 14979715, 16475787, 18006499, 20950588]; prostaglandin D2 [PMID 11672424, 12627223, 20667974]; thromboxane A2 [PMID 7925341, 11465543].
prostaglandin D2 is used to produce prostaglandin J2 [PMID 11907120]; 11-epi-prostaglandin F2alpha [PMID 3862115, 15047184].
12(S)-HPETE is used to produce 12(S)-HETE [PMID 6816802, 8428933, 11115402]; 12-oxo-ETE.
thromboxane A2 is used to produce thromboxane B2 [PMID 1059088, 11297515].
15(S)-HPETE is used to produce 15(S)-HETE [PMID 2501828]; 11H-14,15-EETA, 15H-11,12-EETA, 5,6-Ep-15S-HETE, glutathione disulfide.
20-hydroxy-leukotriene B4 is used to produce 20-hydroxy-20-oxoleukotriene B4.
leukotriene B4 is used to produce 20-hydroxy-leukotriene B4 [PMID 9539102, 9799565]; 12-dehydro-leukotriene B4 [PMID 8394361, 8576264, 9461497].
leukotriene A4 is used to produce leukotriene B4 [PMID 2995393, 6490615]; leukotriene C4 [PMID 7937884, 8052639].
arachidonic acid is used to produce 11,12-EET, 12(R)-HPETE, 12(S)-HPETE, 14,15-EET, 15(S)-HPETE, 16(R)-HETE, 19(S)-HETE, 20-HETE, 5,6-EET, 5-HPETE, 8(S)-HPETE, 8,9-EET, 8beta-prostane, Lecithin, PC(14:0/20:4(5Z,8Z,11Z,14Z)), prostaglandin G2, water.
glutathione is used to produce 15(S)-HETE, 5(S)-HETE, glutathione disulfide, leukotriene C4.
leukotriene C4 is used to produce L-glutamic acid; leukotriene D4 [PMID 6122208, 21447318].
prostaglandin J2 is used to produce 13,14-dihydro-Delta(12)-prostaglandin J2 [PMID 11907120].
prostaglandin C2 is used to produce prostaglandin B2 [PMID 234423, 11301410].
prostaglandin G2 is used to produce prostaglandin H2 [PMID 1380156, 4514999, 7947975, 9139685].
prostaglandin A2 is used to produce prostaglandin C2 [PMID 234423, 11301410].
13,14-dihydro-Delta(12)-prostaglandin J2 is used to produce 15-deoxy-Delta(12,14)-prostaglandin J2 [PMID 11907120].
6-oxoprostaglandin F1alpha is used to produce 6-oxoprostaglandin E1.
5(S)-HETE is used to produce 5-oxo-ETE [PMID 1326548].
thromboxane B2 is used to produce 11-dehydro-thromboxane B2 [PMID 3461463, 3823488, 8200461].
8beta-prostane is used to produce 2,3-dinor-8-epi-prostaglandin F1alpha, 2,3-dinor-8-epi-prostaglandin F2alpha.
11H-14,15-EETA is used to produce 11,14,15-trihydroxy-(5Z,8Z,12E)-icosatrienoic acid.
12(R)-HPETE is used to produce 12(R)-HETE [PMID 6816802, 8428933, 11115402].
14,15-EET is used to produce (5Z,8Z,11Z)-14,15-dihydroxyicosatrienoic acid [PMID 12468260, 15096040].
15H-11,12-EETA is used to produce 11,12,15-THETA.
5,6-EET is used to produce 5,6-DHET [PMID 12468260, 15096040].
8(S)-HPETE is used to produce 8(S)-HETE.
8,9-EET is used to produce (5Z,11Z,14Z)-8,9-dihydroxyicosatrienoic acid [PMID 12468260, 15096040].
5,6-Ep-15S-HETE is used to produce leukotriene A4.
1-myristoyl-sn-glycero-3-phosphocholine is used to produce Lecithin, PC(14:0/20:4(5Z,8Z,11Z,14Z)).
AKR1C3 controls production of 11-epi-prostaglandin F2alpha [PMID 3862115, 15047184].
ALOX12 controls production of 12(S)-HPETE [PMID 2217179, 2318885, 2377602, 8334154].
ALOX12B controls production of 12(R)-HPETE [PMID 9618483].
ALOX15 controls production of 15(S)-HPETE [PMID 1662607, 8334154, 11839751, 17662651, 18570379].
ALOX15B controls production of 8(S)-HPETE.
ALOX5 controls production of 5-HPETE; leukotriene A4 [PMID 3006030, 3118366, 3164719].
CBR1 controls production of prostaglandin F2alpha [PMID 7005231, 18493841].
CYP2B6 controls production of 11,12-EET [PMID 8651708]; 14,15-EET, 5,6-EET, 8,9-EET [PMID 8631948, 8651708, 8913342, 11451964].
CYP2C8 controls production of 11,12,15-THETA, 11,14,15-trihydroxy-(5Z,8Z,12E)-icosatrienoic acid, 11H-14,15-EETA, 15H-11,12-EETA, 16(R)-HETE.
Each of CYP2E1, CYP2J2 controls production of 19(S)-HETE.
CYP2U1 controls production of 19(S)-HETE, water; 20-HETE [PMID 9618440, 12432928, 14660610, 15258110, 15611369].
CYP4A11 controls production of water; 20-HETE [PMID 9618440, 12432928, 14660610, 15258110, 15611369, 30259074].
CYP4F2 controls production of 20-hydroxy-leukotriene B4 [PMID 9539102, 9799565].
CYP4F3 controls production of 20-HETE [PMID 30259074].
CYP4F8 controls production of 20-HETE, water.
EPHX2 controls production of (5Z,11Z,14Z)-8,9-dihydroxyicosatrienoic acid, (5Z,8Z,11Z)-14,15-dihydroxyicosatrienoic acid, (5Z,8Z,14Z)-11,12-dihydroxyicosatrienoic acid, 5,6-DHET [PMID 12468260, 15096040].
GGT1 controls production of L-glutamic acid; leukotriene D4 [PMID 6122208, 21447318].
GPX1 controls production of 15(S)-HETE [PMID 2501828]; glutathione disulfide; 5(S)-HETE [PMID 6816802, 8428933, 10549853, 11115402].
LTA4H controls production of leukotriene B4 [PMID 2827578, 2995393, 6490615, 17371808, 20840853].
LTC4S controls production of leukotriene C4 [PMID 7937884, 8052639, 10666225].
PLA2G4B controls production of 1-myristoyl-sn-glycero-3-phosphocholine, Lecithin, PC(14:0/20:4(5Z,8Z,11Z,14Z)), arachidonic acid.
PRXL2B controls production of prostaglandin F2alpha [PMID 18006499, 20950588].
PTGDS controls production of prostaglandin D2 [PMID 20667974].
PTGES controls production of prostaglandin E2 [PMID 10922363, 12835322, 17369862, 18682561, 19428335, 20042640].
PTGIS controls production of prostaglandin I2 [PMID 15115769, 17641676].
Each of PTGS1, PTGS2 controls production of prostaglandin H2 [PMID 1380156, 4514999, 7947975, 9139685]; prostaglandin G2 [PMID 4521806, 4776443].
TBXAS1 controls production of thromboxane A2 [PMID 7925341, 11465543].
Each of 5-HPETE, 15(S)-HPETE, leukotriene A4 reacts with glutathione.
dioxygen reacts with arachidonic acid.
arachidonic acid reacts with 1-myristoyl-sn-glycero-3-phosphocholine.

Genes (29): AKR1C3, ALOX12, ALOX12B, ALOX15, ALOX15B, ALOX5, CBR1, CYP2B6, CYP2C8, CYP2E1, CYP2J2, CYP2U1, CYP4A11, CYP4F2, CYP4F3, CYP4F8, EPHX2, GGT1, GPX1, LTA4H, LTC4S, PLA2G4B, PRXL2B, PTGDS, PTGES, PTGIS, PTGS1, PTGS2, TBXAS1
Small molecules (65): (5Z,11Z,14Z)-8,9-dihydroxyicosatrienoic acid; (5Z,8Z,11Z)-14,15-dihydroxyicosatrienoic acid; (5Z,8Z,14Z)-11,12-dihydroxyicosatrienoic acid; 1-myristoyl-sn-glycero-3-phosphocholine; 11,12,15-THETA; 11,12-EET; 11,14,15-trihydroxy-(5Z,8Z,12E)-icosatrienoic acid; 11-dehydro-thromboxane B2; 11-epi-prostaglandin F2alpha; 11H-14,15-EETA; 12(R)-HETE; 12(R)-HPETE; 12(S)-HETE; 12(S)-HPETE; 12-dehydro-leukotriene B4; 12-oxo-ETE; 13,14-dihydro-Delta(12)-prostaglandin J2; 14,15-EET; 15(S)-HETE; 15(S)-HPETE; 15-deoxy-Delta(12,14)-prostaglandin J2; 15H-11,12-EETA; 16(R)-HETE; 19(S)-HETE; 2,3-dinor-8-epi-prostaglandin F1alpha; 2,3-dinor-8-epi-prostaglandin F2alpha; 20-HETE; 20-hydroxy-20-oxoleukotriene B4; 20-hydroxy-leukotriene B4; 5(S)-HETE; 5,6-DHET; 5,6-EET; 5,6-Ep-15S-HETE; 5-HPETE; 5-oxo-ETE; 6-oxoprostaglandin E1; 6-oxoprostaglandin F1alpha; 8(S)-HETE; 8(S)-HPETE; 8,9-EET; 8beta-prostane; L-glutamic acid; Lecithin; PC(14:0/20:4(5Z,8Z,11Z,14Z)); arachidonic acid; dioxygen; glutathione; glutathione disulfide; leukotriene A4; leukotriene B4; leukotriene C4; leukotriene D4; prostaglandin A2; prostaglandin B2; prostaglandin C2; prostaglandin D2; prostaglandin E2; prostaglandin F2alpha; prostaglandin G2; prostaglandin H2; prostaglandin I2; prostaglandin J2; thromboxane A2; thromboxane B2; water

Pathway: Indomethacin Action Pathway